Reaction: acceptor:3,3',5'-triiodo-L-thyronine oxidoreductase (iodinating)
KEGG reaction R07230

## Equation
3,3',5'-Triiodo-L-thyronine + Iodide + Acceptor + H+ <=> Thyroxine + Reduced acceptor

## Compounds
* Acceptor (C00028)
* Reduced acceptor (C00030)
* H+ (C00080, H)
* Iodide (C00708, I)
* Thyroxine (C01829, C15H11I4NO4)
* 3,3',5'-Triiodo-L-thyronine (C07639, C15H12I3NO4)

## Substrate-product pairs
* Thyroxine / 3,3',5'-Triiodo-L-thyronine (RC00949)

## Enzymes
* 1.97.1.12 photosystem I (EC 1.21.99.3)

## Cross-references
* RHEA: 18900
